MNXR194997: acridone synthase

Reaction: Unknown (MNXM1104963) + 3 CO2 (MNXM13) + 4 CoA (MNXM727276) = 3 malonyl-CoA (MNXM1106093) + 2-Coumaroyl-CoA (MNXM165885)
Not balanced or not checked.
Compounds:
- Unknown (MNXM1104963; sabiorkM:7)
- CO2 (MNXM13; chebi:16526), CO2, charge 0, SMILES O=C=O
- CoA (MNXM727276; chebi:57287), C21H32N7O16P3S, charge -4, SMILES CC(C)(COP(=O)([O-])OP(=O)([O-])OC[C@H]1O[C@@H](N2C=NC3=C2N=CN=C3N)[C@H](O)[C@@H]1OP(=O)([O-])[O-])[C@@H](O)C(=O)NCCC(=O)NCCS
- malonyl-CoA (MNXM1106093; chebi:57384), C24H33N7O19P3S, charge -5, SMILES CC(C)(COP(=O)([O-])OP(=O)([O-])OC[C@H]1O[C@@H](N2C=NC3=C2N=CN=C3N)[C@H](O)[C@@H]1OP(=O)([O-])[O-])[C@@H](O)C(=O)NCCC(=O)NCCSC(=O)CC(=O)[O-]
- 2-Coumaroyl-CoA (MNXM165885; sabiorkM:28036)
EC numbers: 2.3.1.159 (acridone synthase)

The same reaction in each source database:
- SABIO-RK 15574: 3 Malonyl-CoA + 2-Coumaroyl-CoA = Unknown + 4 Coenzyme A + 3 CO2
